PRIMARY_PUMPS_(ATPASES)_GENE_FAMILIES_V-TYPE_ATPASE
Arabidopsis thaliana, PlantGSEA

Primary Pumps (ATPases) Gene Families ,V-Type ATPase

Collection: other

Genes (21):
- AT2G16510 (ATPase, F0/V0 complex, subunit C protein)
- AT3G28715 (ATPase, V0/A0 complex, subunit C/D)
- AT3G42050 (vacuolar ATP synthase subunit H family protein)
- AT3G58730 (vacuolar ATP synthase subunit D (VATD) / V-ATPase D subunit / vacuolar proton pump D subunit (VATPD))
- AT4G02620 (vacuolar ATPase subunit F family protein)
- AT4G26710 (ATPase, V0 complex, subunit E)
- AT5G47030 (ATPase, F1 complex, delta/epsilon subunit)
- AT5G55290 (ATPase, V0 complex, subunit E)
- ATP5 (delta subunit of Mt ATP synthase)
- ATPC2 (ATPase, F1 complex, gamma subunit protein)
- ATPD (F-type H+-transporting ATPase subunit delta)
- DET3 (vacuolar ATP synthase subunit C (VATC) / V-ATPase C subunit / vacuolar proton pump C subunit (DET3))
- TUF (vacuolar ATP synthase subunit E1)
- VAB1 (ATPase, V1 complex, subunit B protein)
- VAB2 (ATPase, V1 complex, subunit B protein)
- VAB3 (ATPase, V1 complex, subunit B protein)
- VAG2 (vacuolar ATP synthase subunit G2)
- VATG3 (vacuolar ATP synthase G3)
- VHA-A1 (vacuolar proton ATPase A1)
- VHA-E3 (vacuolar H+-ATPase subunit E isoform 3)
- VMA10 (vacuolar membrane ATPase 10)
